EC 1.14.13.14: trans-cinnamate 2-monooxygenase

Reaction catalysed:
- (E)-cinnamate + NADPH + O2 + H(+) = trans-2-coumarate + NADP(+) + H2O
Other names: cinnamic 2-hydroxylase; cinnamic acid 2-hydroxylase
Class: Oxidoreductases (EC 1.-.-.-) > Acting on paired donors, with incorporation or reduction of molecular oxygen. The oxygen incorporated need not be derived from O2 (EC 1.14.-.-) > With NADH or NADPH as one donor, and incorporation of one atom of oxygen (EC 1.14.13.-)
Rhea reactions: (E)-cinnamate + NADPH + O2 + H(+) = trans-2-coumarate + NADP(+) + H2O (RHEA:10956)
